Possible Homo sapiens genes, matched automatically to the figure's text: GPR108, TLR4, TRAF6, MYD88, 100187907, TIRAP
Possible Mus musculus genes, matched automatically to the figure's text: Gpr108, Traf6, Myd88, Tirap

Caption: For active immune response to defend the invading pathogens, TRAF6 mediates K63-linked MyD88 ubiquitination conferring its higher binding affinity to TLR4-TIRAP and inducing the downstream signaling activation through MyD88-dependent pathway (right side). At the same time, GPR108 expression is going up upon stimulation. It may mediate some unknown activation pathway in synergy with the TLR-triggered signaling. However, when signaling goes up higher, the elevated GPR108 would damp TRAF6 and reduce MyD88’s ubiquitination level which attenuates MyD88’s binding to TLR4 and collapses downstream signaling. So GPR108 suppresses the signaling by binding the de-ubiquitinated MyD88 that might possess higher affinity to GPR108 than TLR4 (left side). This regulatory loop will keep the signal activation within the appropriate range. For another level of counter regulation, TIRAP could restrict GPR108 which might act as an activator through an unknown independent pathway.
Paper: GPR108, an NF-κB activator suppressed by TIRAP, negatively regulates TLR-triggered immune responses. Danfeng Dong, et al. PLoS One. 2018;13(10):e0205303. PMC6192633, F8
Pathway figure: GPR108 works as a dual functional regulator to balance the TLR-triggered immune response
